Demand reaction in Acetobacter tropicalis
Subsystem of Ankrah2021 - Genome scale metabolic model of Drosophila gut microbe Acetobacter tropicalis (BioModels MODEL2002040004), a genome-scale metabolic model of Acetobacter tropicalis. It holds 2 reactions.

Boundary reactions, cytoplasm, enters the system: apoprotein; 1-Aminopropan-2-ol.